MNXR187858: reaction in the MetaNetX namespace

Reaction: a 2-acyl-4,6-diprenylphloroglucinol + a reduced two electron carrier + O2 = an alpha bitter acid + Acceptor + H2O
Not balanced or not checked.
EC numbers: 1.14.99.M4

The same reaction in each source database:
- MetaCyc RXN-18453: a 2-acyl-4,6-bisprenylphloroglucinol + dioxygen + a reduced two electron carrier => an alpha bitter acid + H2O + an oxidized electron carrier
- ModelSEED rxn48200: O2 + Donor-H2 + CPD-19788 = H2O + Acceptor + ALPHA-ACIDS
